EC 3.5.1.99: fatty acid amide hydrolase (BRENDA) (part 7 of 7)
Reaction: anandamide + H2O = arachidonic acid + ethanolamine

Watabiki, T.; Tsuji, N.; Kiso, T.; Ozawa, T.; Narazaki, F.; Kakimoto, S. In vitro and in vivo pharmacological characterization of ASP8477 A novel highly selective fatty acid amide hydrolase inhibitor (2017), Eur. J. Pharmacol., 815, 42-48 .
Organisms: Homo sapiens, Rattus norvegicus
Protein: RP11-479E16.1 (B2C6G4), FAAH (O00519) [Homo sapiens]; Faah (P97612) [Rattus norvegicus]
Natural substrates and products: anandamide + H2O -> arachidonic acid + ethanolamine [Rattus norvegicus, Homo sapiens]
Substrates and products: oleoylethanolamide + H2O -> oleic acid + ethanolamine [Rattus norvegicus, Homo sapiens]
Inhibitors (-): 3-pyridyl 4-(phenylcarbamoyl)piperidine-1-carboxylate (i.e. ASP8477; i.e. ASP8477) [Homo sapiens]; 3-pyridyl 4-(phenylcarbamoyl)piperidine-1-carboxylate (i.e. ASP8477) [Rattus norvegicus]; pyridin-3-yl 4-(phenylcarbamoyl)piperidine-1-carboxylate [Homo sapiens, Rattus norvegicus]
Ki: 0.00000165 mM for pyridin-3-yl 4-(phenylcarbamoyl)piperidine-1-carboxylate (37°C, pH 8.0, mutant enzyme P129T) [Homo sapiens]; 0.00000399 mM for pyridin-3-yl 4-(phenylcarbamoyl)piperidine-1-carboxylate (37°C, pH 8.0, wild-type enzyme) [Homo sapiens]
IC50: 0.00000165 mM for 3-pyridyl 4-(phenylcarbamoyl)piperidine-1-carboxylate (pH 8.0, 37°C, mutant enzyme P129T) [Homo sapiens]; 0.00000399 mM for 3-pyridyl 4-(phenylcarbamoyl)piperidine-1-carboxylate (pH 8.0, 37°C, wild-type enzyme) [Homo sapiens]; 0.00000442 mM for pyridin-3-yl 4-(phenylcarbamoyl)piperidine-1-carboxylate (37°C, pH 8.0) [Rattus norvegicus]; 0.00000442 mM for 3-pyridyl 4-(phenylcarbamoyl)piperidine-1-carboxylate (pH 8.0, 37°C, wild-type enzyme) [Rattus norvegicus]; 0.0000573 mM for pyridin-3-yl 4-(phenylcarbamoyl)piperidine-1-carboxylate (37°C, pH 8.0) [Homo sapiens]; 0.0000573 mM for 3-pyridyl 4-(phenylcarbamoyl)piperidine-1-carboxylate (pH 8.0, 37°C, wild-type enzyme) [Homo sapiens]
Function: physiological function (primary catabolic enzyme for anandamide, an endogenous cannabinoid) [Rattus norvegicus, Homo sapiens]
Names used: FAAH [Rattus norvegicus]; FAAH-1 [Homo sapiens]; FAAH-2 [Homo sapiens]

Giacovazzo, G.; Bisogno, T.; Piscitelli, F.; Verde, R.; Oddi, S.; Maccarrone, M.; Coccurello, R. Different routes to inhibit fatty acid amide hydrolase do all roads lead to the same place? (2019), Int. J. Mol. Sci., 20, E4503 .
Organisms: Mus musculus
Protein: Faah (O08914)
Substrates and products: N-arachidonoylethanolamine + H2O -> arachidonic acid + ethanolamine
Inhibitors (-): PF-04457845 (potently inhibits the enzyme regardless the route selected); URB597 (less effective inhibitor in the brain after oral administration while it reaches similar effects by intranasal (i.n.) and intraperitoneal routes. Intranasal URB597 delivery always increased N-acyl-ethanolamine levels in brain areas, whereas a parallel increase is not observed in the liver. By showing the efficacy of intranasal FAAH inhibition, evidence is provided that nose-to-brain delivery is a suitable alternative to enhance brain endocannabinoid tone for the treatment of neurodegenerative disorders and improve compliance of the patients)
Source tissue: brain
Application: medicine (there is evidence indicating that enhancing the endocannabinoid (eCB) tone has therapeutic potential in several brain disorders. The inhibition of endocannabinoid degradation by fatty acid amide hydrolase blockade, is the best-known option to increase N-acyl-ethanolamines-mediated signaling. By showing the efficacy of intranasal FAAH inhibition, evidence is provided that nose-to-brain delivery is a suitable alternative to enhance brain endocannabinoid tone for the treatment of neurodegenerative disorders and improve patients' compliance)

Althaus, J.; Hake, T.; Hanekamp, W.; Lehr, M. 1-(5-Carboxyindazol-1-yl)propan-2-ones as dual inhibitors of cytosolic phospholipase A2? and fatty acid amide hydrolase bioisosteric replacement of the carboxylic acid moiety (2016), J. Enzyme Inhib. Med. Chem., 31, 131-140 .
Organisms: Homo sapiens
Inhibitors (-): 1,1,1-trifluoro-N-([1-[2-oxo-3-(4-phenoxyphenoxy)propyl]-1H-indazol-5-yl]carbamoyl)methanesulfonamide; 1-(1H-indazol-1-yl)-3-(4-phenoxyphenoxy)propan-2-one; 1-(5-nitro-1H-indazol-1-yl)-3-(4-phenoxyphenoxy)propan-2-one; 1-[2-oxo-3-(4-phenoxyphenoxy)propyl]-1H-indazole-5-carboxylic acid; 2-hydroxy-N-[1-[2-oxo-3-(4-phenoxyphenoxy)propyl]-1H-indazol-5-yl]acetamide; 2-methoxy-N-[1-[2-oxo-3-(4-phenoxyphenoxy)propyl]-1H-indazol-5-yl]acetamide; methyl [1-[2-oxo-3-(4-phenoxyphenoxy)propyl]-1H-indazol-5-yl]carbamate; indazole-5-carboxylic acids with 3-aryloxy-2-oxopropyl residues in position 1 are reported to be potent dual inhibitors of cytosolic phospholipase A2alpha and fatty acid amide hydrolase. The carboxylic acid functionality of the lead compounds is of special importance for a pronounced inhibition of cytosolic phospholipase A2alpha and fatty acid amide hydrolase; N-([1-[2-oxo-3-(4-phenoxyphenoxy)propyl]-1H-indazol-5-yl]carbamoyl)benzenesulfonamide; N-([1-[2-oxo-3-(4-phenoxyphenoxy)propyl]-1H-indazol-5-yl]carbamoyl)methanesulfonamide; N-cyclohexyl-N'-[1-[2-oxo-3-(4-phenoxyphenoxy)propyl]-1H-indazol-5-yl]urea; N-ethyl-N'-[1-[2-oxo-3-(4-phenoxyphenoxy)propyl]-1H-indazol-5-yl]urea; N-[1-[2-oxo-3-(4-phenoxyphenoxy)propyl]-1H-indazol-5-yl]-N'-phenylurea; N-[1-[2-oxo-3-(4-phenoxyphenoxy)propyl]-1H-indazol-5-yl]acetamide; phenyl [1-[2-oxo-3-(4-phenoxyphenoxy)propyl]-1H-indazol-5-yl]carbamate
IC50: 0.000055 mM for 1-[2-oxo-3-(4-phenoxyphenoxy)propyl]-1H-indazole-5-carboxylic acid (37°C, pH 7.4, assay in brain microsomes, substrate N-(2-hydroxyethyl)-4-pyren-1-ylbutanamide); 0.00051 mM for 1,1,1-trifluoro-N-([1-[2-oxo-3-(4-phenoxyphenoxy)propyl]-1H-indazol-5-yl]carbamoyl)methanesulfonamide (37°C, pH 7.4, assay in brain microsomes, substrate N-(2-hydroxyethyl)-4-pyren-1-ylbutanamide); 0.00055 mM for 1-(5-nitro-1H-indazol-1-yl)-3-(4-phenoxyphenoxy)propan-2-one (37°C, pH 7.4, assay in brain microsomes, substrate N-(2-hydroxyethyl)-4-pyren-1-ylbutanamide); 0.00077 mM for N-([1-[2-oxo-3-(4-phenoxyphenoxy)propyl]-1H-indazol-5-yl]carbamoyl)methanesulfonamide (37°C, pH 7.4, assay in brain microsomes, substrate N-(2-hydroxyethyl)-4-pyren-1-ylbutanamide); 0.00084 mM for N-cyclohexyl-N'-[1-[2-oxo-3-(4-phenoxyphenoxy)propyl]-1H-indazol-5-yl]urea (37°C, pH 7.4, assay in brain microsomes, substrate N-(2-hydroxyethyl)-4-pyren-1-ylbutanamide); 0.0016 mM for N-ethyl-N'-[1-[2-oxo-3-(4-phenoxyphenoxy)propyl]-1H-indazol-5-yl]urea (37°C, pH 7.4, assay in brain microsomes, substrate N-(2-hydroxyethyl)-4-pyren-1-ylbutanamide); 0.0021 mM for phenyl [1-[2-oxo-3-(4-phenoxyphenoxy)propyl]-1H-indazol-5-yl]carbamate (37°C, pH 7.4, assay in brain microsomes, substrate N-(2-hydroxyethyl)-4-pyren-1-ylbutanamide); 0.0026 mM for 1-(1H-indazol-1-yl)-3-(4-phenoxyphenoxy)propan-2-one (37°C, pH 7.4, assay in brain microsomes, substrate N-(2-hydroxyethyl)-4-pyren-1-ylbutanamide); 0.0039 mM for N-[1-[2-oxo-3-(4-phenoxyphenoxy)propyl]-1H-indazol-5-yl]acetamide (37°C, pH 7.4, assay in brain microsomes, substrate N-(2-hydroxyethyl)-4-pyren-1-ylbutanamide); 0.004 mM for methyl [1-[2-oxo-3-(4-phenoxyphenoxy)propyl]-1H-indazol-5-yl]carbamate (37°C, pH 7.4, assay in brain microsomes, substrate N-(2-hydroxyethyl)-4-pyren-1-ylbutanamide); 0.0047 mM for N-([1-[2-oxo-3-(4-phenoxyphenoxy)propyl]-1H-indazol-5-yl]carbamoyl)benzenesulfonamide (37°C, pH 7.4, assay in brain microsomes, substrate N-(2-hydroxyethyl)-4-pyren-1-ylbutanamide); 0.0054 mM for 2-hydroxy-N-[1-[2-oxo-3-(4-phenoxyphenoxy)propyl]-1H-indazol-5-yl]acetamide (37°C, pH 7.4, assay in brain microsomes, substrate N-(2-hydroxyethyl)-4-pyren-1-ylbutanamide); 0.006 mM for N-[1-[2-oxo-3-(4-phenoxyphenoxy)propyl]-1H-indazol-5-yl]-N'-phenylurea (37°C, pH 7.4, assay in brain microsomes, substrate N-(2-hydroxyethyl)-4-pyren-1-ylbutanamide); 0.0063 mM for 2-methoxy-N-[1-[2-oxo-3-(4-phenoxyphenoxy)propyl]-1H-indazol-5-yl]acetamide (37°C, pH 7.4, assay in brain microsomes, substrate N-(2-hydroxyethyl)-4-pyren-1-ylbutanamide)
Names used: FAAH

Sundermann, T.; Hanekamp, W.; Lehr, M. Structure-activity relationship studies on 1-heteroaryl-3-phenoxypropan-2-ones acting as inhibitors of cytosolic phospholipase A2alpha and fatty acid amide hydrolase replacement of the activated ketone group by other serine traps (2016), J. Enzyme Inhib. Med. Chem., 31, 653-663 .
Organisms: Homo sapiens
Substrates and products: N-(2-hydroxyethyl)-4-pyren-1-ylbutanamide + H2O -> ?
Inhibitors (-): 1-(1H-benzotriazol-1-yl)-3-(4-phenoxyphenoxy)propan-2-one; 1-(4-phenoxyphenoxy)-3-(2H-tetrazol-2-yl)propan-2-one; 2-(1H-benzotriazol-1-yl)-1-(5-phenoxy-1,3-benzoxazol-2-yl)ethan-1-one; the replacement of the activated ketone functionality of the fatty acid amide hydrolase inhibitors 1-(1H-benzotriazol-1-yl)-3-(4-phenoxyphenoxy)propan-2-one and 1-(4-phenoxyphenoxy)-3-(2H-tetrazol-2-yl)propan-2-one, by a-ketoheterocycle, cyanamide, and nitrile is not well tolerated. The resulting compounds are only weakly or even not active against the enzyme; [1-(4-phenoxyphenoxy)-3-(2H-tetrazol-2-yl)propan-2-yl]cyanamide
IC50: 0.000008 mM for 1-(4-phenoxyphenoxy)-3-(2H-tetrazol-2-yl)propan-2-one (pH and temperature not specified in the publication); 0.000024 mM for 1-(1H-benzotriazol-1-yl)-3-(4-phenoxyphenoxy)propan-2-one (pH and temperature not specified in the publication); 0.0053 mM for [1-(4-phenoxyphenoxy)-3-(2H-tetrazol-2-yl)propan-2-yl]cyanamide (pH and temperature not specified in the publication); 0.01 mM for 2-(1H-benzotriazol-1-yl)-1-(5-phenoxy-1,3-benzoxazol-2-yl)ethan-1-one (pH and temperature not specified in the publication)
Function: physiological function (terminates the anti-inflammatory effects of endocannabinoids)
Application: medicine (inhibitors of fatty acid amide hydrolase may represent new drug candidates for the treatment of inflammation)
Names used: FAAH

Sunduru, N.; Svensson, M.; Cipriano, M.; Marwaha, S.; Andersson, C.D.; Svensson, R.; Fowler, C.J.; Elofsson, M. N-aryl 2-aryloxyacetamides as a new class of fatty acid amide hydrolase (FAAH) inhibitors (2017), J. Enzyme Inhib. Med. Chem., 32, 513-521 .
Organisms: Rattus norvegicus
Protein: Faah (P97612)
Substrates and products: N-arachidonoylethanolamine + H2O -> arachidonic acid + ethanolamine
Inhibitors (-): 2-(4-cyclohexylphenoxy)-N-[2-(1H-imidazo[4,5-b]pyridin-2-yl)phenyl]acetamide; 2-(4-cyclohexylphenoxy)-N-[3-(1H-imidazo[4,5-b]pyridin-2-yl)phenyl]acetamide; 2-(4-cyclohexylphenoxy)-N-[3-([1,3]oxazolo[4,5-b]pyridin-2-yl)phenyl]acetamide; 2-(4-cyclohexylphenoxy)-N-[4-(1H-imidazo[4,5-b]pyridin-2-yl)phenyl]acetamide; 2-(4-cyclohexylphenoxy)-N-[4-([1,3]oxazolo[4,5-b]pyridin-2-yl)phenyl]acetamide; 2-[([1,1'-biphenyl]-4-yl)oxy]-N-[2-(1H-imidazo[4,5-b]pyridin-2-yl)phenyl]acetamide; 2-[([1,1'-biphenyl]-4-yl)oxy]-N-[3-(1H-imidazo[4,5-b]pyridin-2-yl)phenyl]acetamide; 2-[([1,1'-biphenyl]-4-yl)oxy]-N-[3-([1,3]oxazolo[4,5-b]pyridin-2-yl)phenyl]acetamide; 2-[([1,1'-biphenyl]-4-yl)oxy]-N-[4-(1H-imidazo[4,5-b]pyridin-2-yl)phenyl]acetamide; 2-[[(2E)-hex-2-en-1-yl]oxy]-N-[2-(1H-imidazo[4,5-b]pyridin-2-yl)phenyl]acetamide; 2-[[(2E)-hex-2-en-1-yl]oxy]-N-[3-(1H-imidazo[4,5-b]pyridin-2-yl)phenyl]acetamide; 2-[[(2E)-hex-2-en-1-yl]oxy]-N-[3-([1,3]oxazolo[4,5-b]pyridin-2-yl)phenyl]acetamide; 2-[[(2E)-hex-2-en-1-yl]oxy]-N-[4-(1H-imidazo[4,5-b]pyridin-2-yl)phenyl]acetamide; N-[3-([1,3]oxazolo[4,5-b]pyridin-2-yl)phenyl]-2-phenoxyacetamide; N-[3-([1,3]oxazolo[4,5-b]pyridin-2-yl)phenyl]-2-[4-(propan-2-yl)phenoxy]acetamide
IC50: 0.00035 mM for 2-(4-cyclohexylphenoxy)-N-[4-([1,3]oxazolo[4,5-b]pyridin-2-yl)phenyl]acetamide (assay in brain homogenates, substrate ananamide, pH and temperature not specified in the publication); 0.00062 mM for 2-[([1,1'-biphenyl]-4-yl)oxy]-N-[4-(1H-imidazo[4,5-b]pyridin-2-yl)phenyl]acetamide (assay in brain homogenates, substrate ananamide, pH and temperature not specified in the publication); 0.00063 mM for 2-[([1,1'-biphenyl]-4-yl)oxy]-N-[3-([1,3]oxazolo[4,5-b]pyridin-2-yl)phenyl]acetamide (assay in brain homogenates, substrate ananamide, pH and temperature not specified in the publication); 0.00065 mM for 2-(4-cyclohexylphenoxy)-N-[2-(1H-imidazo[4,5-b]pyridin-2-yl)phenyl]acetamide (assay in brain homogenates, substrate ananamide, pH and temperature not specified in the publication); 0.0011 mM for 2-[([1,1'-biphenyl]-4-yl)oxy]-N-[2-(1H-imidazo[4,5-b]pyridin-2-yl)phenyl]acetamide (assay in brain homogenates, substrate ananamide, pH and temperature not specified in the publication); 0.0015 mM for 2-(4-cyclohexylphenoxy)-N-[4-(1H-imidazo[4,5-b]pyridin-2-yl)phenyl]acetamide (assay in brain homogenates, substrate ananamide, pH and temperature not specified in the publication); 0.0021 mM for N-[3-([1,3]oxazolo[4,5-b]pyridin-2-yl)phenyl]-2-[4-(propan-2-yl)phenoxy]acetamide (assay in brain homogenates, substrate ananamide, pH and temperature not specified in the publication); 0.0026 mM for 2-(4-cyclohexylphenoxy)-N-[3-([1,3]oxazolo[4,5-b]pyridin-2-yl)phenyl]acetamide (assay in brain homogenates, substrate ananamide, pH and temperature not specified in the publication); 0.0055 mM for 2-[[(2E)-hex-2-en-1-yl]oxy]-N-[2-(1H-imidazo[4,5-b]pyridin-2-yl)phenyl]acetamide (assay in brain homogenates, substrate ananamide, pH and temperature not specified in the publication); 0.013 mM for 2-[([1,1'-biphenyl]-4-yl)oxy]-N-[3-(1H-imidazo[4,5-b]pyridin-2-yl)phenyl]acetamide (assay in brain homogenates, substrate ananamide, pH and temperature not specified in the publication); 0.017 mM for 2-[[(2E)-hex-2-en-1-yl]oxy]-N-[3-([1,3]oxazolo[4,5-b]pyridin-2-yl)phenyl]acetamide (assay in brain homogenates, substrate ananamide, pH and temperature not specified in the publication); 0.018 mM for N-[3-([1,3]oxazolo[4,5-b]pyridin-2-yl)phenyl]-2-phenoxyacetamide (assay in brain homogenates, substrate ananamide, pH and temperature not specified in the publication); 0.047 mM for 2-(4-cyclohexylphenoxy)-N-[3-(1H-imidazo[4,5-b]pyridin-2-yl)phenyl]acetamide (assay in brain homogenates, substrate ananamide, pH and temperature not specified in the publication); 0.064 mM for 2-[[(2E)-hex-2-en-1-yl]oxy]-N-[4-(1H-imidazo[4,5-b]pyridin-2-yl)phenyl]acetamide (assay in brain homogenates, substrate ananamide, pH and temperature not specified in the publication); 0.073 mM for 2-[[(2E)-hex-2-en-1-yl]oxy]-N-[3-(1H-imidazo[4,5-b]pyridin-2-yl)phenyl]acetamide (assay in brain homogenates, substrate ananamide, pH and temperature not specified in the publication)
Application: medicine (fatty acid amide hydrolase is a promising target for the development of drugs to treat neurological diseases)
Names used: FAAH

Deplano, A.; Cipriano, M.; Moraca, F.; Novellino, E.; Catalanotti, B.; Fowler, C.J.; Onnis, V. Benzylamides and piperazinoarylamides of ibuprofen as fatty acid amide hydrolase inhibitors (2019), J. Enzyme Inhib. Med. Chem., 34, 562-576 .
Organisms: Rattus norvegicus
Protein: Faah (P97612)
Substrates and products: N-arachidonoylethanolamine + H2O -> arachidonic acid + ethanolamine
Inhibitors (-): 1,1,1-trifluoro-N-([1-[2-oxo-3-(4-phenoxyphenoxy)propyl]-1H-indazol-5-yl]carbamoyl)methanesulfonamide; 1-(4-benzylpiperazin-1-yl)-2-[4-(2-methylpropyl)phenyl]propan-1-one (18% inhibition at 0.1 mM); 1-[4-(2,3-dimethylphenyl)piperazin-1-yl]-2-[4-(2-methylpropyl)phenyl]propan-1-one; 1-[4-(2-methylphenyl)piperazin-1-yl]-2-[4-(2-methylpropyl)phenyl]propan-1-one (33% inhibition at 0.1 mM); 1-[4-(3,4-dichlorophenyl)piperazin-1-yl]-2-[4-(2-methylpropyl)phenyl]propan-1-one; 1-[4-(3-chlorophenyl)piperazin-1-yl]-2-[4-(2-methylpropyl)phenyl]propan-1-one; 1-[4-(3-methoxyphenyl)piperazin-1-yl]-2-[4-(2-methylpropyl)phenyl]propan-1-one (41% inhibition at 0.1 mM); 1-[4-(3-methylphenyl)piperazin-1-yl]-2-[4-(2-methylpropyl)phenyl]propan-1-one; 1-[4-(4-chlorophenyl)piperazin-1-yl]-2-[4-(2-methylpropyl)phenyl]propan-1-one; 1-[4-(4-fluorophenyl)piperazin-1-yl]-2-[4-(2-methylpropyl)phenyl]propan-1-one; 1-[4-(4-methoxyphenyl)piperazin-1-yl]-2-[4-(2-methylpropyl)phenyl]propan-1-one; 1-[4-[(3-chlorophenyl)methyl]piperazin-1-yl]-2-[4-(2-methylpropyl)phenyl]propan-1-one (8% inhibition at 0.1 mM); 2-[4-(2-methylpropyl)phenyl]-1-(4-phenylpiperazin-1-yl)propan-1-one; 2-[4-(2-methylpropyl)phenyl]-N-(3-methylpyridin-2-yl)propanamide; 2-[4-(2-methylpropyl)phenyl]-N-[[3-(trifluoromethyl)phenyl]methyl]propanamide; 2-[4-(2-methylpropyl)phenyl]-N-[[4-(trifluoromethyl)phenyl]methyl]propanamide; N-([1-[2-oxo-3-(4-phenoxyphenoxy)propyl]-1H-indazol-5-yl]carbamoyl)benzenesulfonamide; N-([1-[2-oxo-3-(4-phenoxyphenoxy)propyl]-1H-indazol-5-yl]carbamoyl)methanesulfonamide; N-[(2,4-dichlorophenyl)methyl]-2-[4-(2-methylpropyl)phenyl]propanamide; N-[(2,5-dichlorophenyl)methyl]-2-[4-(2-methylpropyl)phenyl]propanamide; N-[(2,6-dichlorophenyl)methyl]-2-[4-(2-methylpropyl)phenyl]propanamide (19% inhibition at 0.1 mM); N-[(2-chlorophenyl)methyl]-2-[4-(2-methylpropyl)phenyl]propanamide; N-[(2-methoxyphenyl)methyl]-2-[4-(2-methylpropyl)phenyl]propanamide; N-[(3,4-dichlorophenyl)methyl]-2-[4-(2-methylpropyl)phenyl]propanamide; N-[(3-hydroxy-4-methoxyphenyl)methyl]-2-[4-(2-methylpropyl)phenyl]propanamide; N-[(4-methoxyphenyl)methyl]-2-[4-(2-methylpropyl)phenyl]propanamide; N-[1-[2-oxo-3-(4-phenoxyphenoxy)propyl]-1H-indazol-5-yl]-N'-phenylurea
IC50: 0.0017 mM for 1-[4-(2,3-dimethylphenyl)piperazin-1-yl]-2-[4-(2-methylpropyl)phenyl]propan-1-one (37°C, pH 7.4); 0.0017 mM for 1-[4-(3-chlorophenyl)piperazin-1-yl]-2-[4-(2-methylpropyl)phenyl]propan-1-one (37°C, pH 7.4); 0.0017 mM for 1-[4-(4-chlorophenyl)piperazin-1-yl]-2-[4-(2-methylpropyl)phenyl]propan-1-one (37°C, pH 7.4); 0.0041 mM for N-[(2-chlorophenyl)methyl]-2-[4-(2-methylpropyl)phenyl]propanamide (37°C, pH 7.4); 0.0044 mM for N-[(2,5-dichlorophenyl)methyl]-2-[4-(2-methylpropyl)phenyl]propanamide (37°C, pH 7.4); 0.0045 mM for 1-[4-(4-methoxyphenyl)piperazin-1-yl]-2-[4-(2-methylpropyl)phenyl]propan-1-one (37°C, pH 7.4); 0.0047 mM for 2-[4-(2-methylpropyl)phenyl]-1-(4-phenylpiperazin-1-yl)propan-1-one (37°C, pH 7.4); 0.0052 mM for 2-[4-(2-methylpropyl)phenyl]-N-(3-methylpyridin-2-yl)propanamide (37°C, pH 7.4); 0.016 mM for 1-[4-(3,4-dichlorophenyl)piperazin-1-yl]-2-[4-(2-methylpropyl)phenyl]propan-1-one (37°C, pH 7.4); 0.016 mM for 1-[4-(3-methylphenyl)piperazin-1-yl]-2-[4-(2-methylpropyl)phenyl]propan-1-one (37°C, pH 7.4); 0.017 mM for 1-[4-(4-fluorophenyl)piperazin-1-yl]-2-[4-(2-methylpropyl)phenyl]propan-1-one (37°C, pH 7.4); 0.018 mM for N-[(2-methoxyphenyl)methyl]-2-[4-(2-methylpropyl)phenyl]propanamide (37°C, pH 7.4); 0.018 mM for N-[(3-hydroxy-4-methoxyphenyl)methyl]-2-[4-(2-methylpropyl)phenyl]propanamide (37°C, pH 7.4); 0.021 mM for N-[(2,4-dichlorophenyl)methyl]-2-[4-(2-methylpropyl)phenyl]propanamide (37°C, pH 7.4); 0.021 mM for N-[1-[2-oxo-3-(4-phenoxyphenoxy)propyl]-1H-indazol-5-yl]-N'-phenylurea (37°C, pH 7.4); 0.025 mM for 1,1,1-trifluoro-N-([1-[2-oxo-3-(4-phenoxyphenoxy)propyl]-1H-indazol-5-yl]carbamoyl)methanesulfonamide (37°C, pH 7.4); 0.027 mM for N-([1-[2-oxo-3-(4-phenoxyphenoxy)propyl]-1H-indazol-5-yl]carbamoyl)benzenesulfonamide (37°C, pH 7.4); 0.027 mM for N-([1-[2-oxo-3-(4-phenoxyphenoxy)propyl]-1H-indazol-5-yl]carbamoyl)methanesulfonamide (37°C, pH 7.4); 0.028 mM for 2-[4-(2-methylpropyl)phenyl]-N-[[3-(trifluoromethyl)phenyl]methyl]propanamide (37°C, pH 7.4); 0.036 mM for N-[(3,4-dichlorophenyl)methyl]-2-[4-(2-methylpropyl)phenyl]propanamide (37°C, pH 7.4); 0.043 mM for N-[(4-methoxyphenyl)methyl]-2-[4-(2-methylpropyl)phenyl]propanamide (37°C, pH 7.4); 0.051 mM for 2-[4-(2-methylpropyl)phenyl]-N-[[4-(trifluoromethyl)phenyl]methyl]propanamide (37°C, pH 7.4)
Function: physiological function (the enzyme plays a key role in controlling endogenous levels of endocannabinoids)
Source tissue: brain
Application: medicine (inhibition of fatty acid amide hydrolasis is considered a powerful approach to enhance the endocannabinoid signalling and is a potential target for the treatment of neurological disorders such as anxiety or depression, or of inflammatory process)

Micoli, A.; De Simone, A.; Russo, D.; Ottonello, G.; Colombano, G.; Ruda, G.; Bandiera, T.; Cavalli, A.; Bottegoni, G. Aryl and heteroaryl N-[4-[4-(2,3-substituted-phenyl)piperazine-1-yl]alkyl]carbamates with improved physico-chemical properties as dual modulators of dopamine D3 receptor and fatty acid amide hydrolase (2016), MedChemComm, 7, 537-541 .
Organisms: Homo sapiens
Inhibitors (-): 1,2,3,4-tetrahydronaphthalen-1-yl [4-[4-(2,3-dichlorophenyl)piperazin-1-yl]butyl]carbamate (59.6% inhibition at 0.01 mM); 1-benzothiophen-4-yl [4-[4-(2,3-dichlorophenyl)piperazin-1-yl]butyl]carbamate; 1H-benzimidazol-4-yl [4-[4-(2,3-dichlorophenyl)piperazin-1-yl]butyl]carbamate; 1H-indol-4-yl [4-[4-(2,3-dichlorophenyl)piperazin-1-yl]butyl]carbamate; 2,3-dihydro-1,4-benzodioxin-5-yl [4-[4-(2,3-dichlorophenyl)piperazin-1-yl]butyl]carbamate; 4-carbamoylnaphthalen-1-yl [4-[4-(2,3-dichlorophenyl)piperazin-1-yl]butyl]carbamate; 4-fluoronaphthalen-1-yl [4-[4-(2,3-dichlorophenyl)piperazin-1-yl]butyl]carbamate; 4-hydroxynaphthalen-1-yl [4-[4-(2,3-dichlorophenyl)piperazin-1-yl]butyl]carbamate; 4-methoxynaphthalen-1-yl [4-[4-(2,3-dichlorophenyl)piperazin-1-yl]butyl]carbamate; 4-[([4-[4-(2,3-dichlorophenyl)piperazin-1-yl]butyl]carbamoyl)oxy]naphthalene-1-carboxylic acid; 5,6,7,8-tetrahydronaphthalen-1-yl [4-[4-(2,3-dichlorophenyl)piperazin-1-yl]butyl]carbamate; naphthalen-1-yl (3-[4-[3-(trifluoromethyl)phenyl]piperazin-1-yl]propyl)carbamate; naphthalen-1-yl (4-[4-[3-(trifluoromethyl)phenyl]piperazin-1-yl]butyl)carbamate; naphthalen-1-yl [3-[4-(2,3-dichlorophenyl)piperazin-1-yl]propyl]carbamate; naphthalen-1-yl [3-[4-(3-methoxyphenyl)piperazin-1-yl]propyl]carbamate; naphthalen-1-yl [3-[4-(3-methylphenyl)piperazin-1-yl]propyl]carbamate; naphthalen-1-yl [4-[4-(3-methoxyphenyl)piperazin-1-yl]butyl]carbamate; naphthalen-1-yl [4-[4-(3-methylphenyl)piperazin-1-yl]butyl]carbamate; phenyl [4-[4-(2,3-dichlorophenyl)piperazin-1-yl]butyl]carbamate
IC50: 0.00000063 mM for phenyl [4-[4-(2,3-dichlorophenyl)piperazin-1-yl]butyl]carbamate (pH and temperature not specified in the publication); 0.0000033 mM for 4-carbamoylnaphthalen-1-yl [4-[4-(2,3-dichlorophenyl)piperazin-1-yl]butyl]carbamate (pH and temperature not specified in the publication); 0.0000034 mM for 4-[([4-[4-(2,3-dichlorophenyl)piperazin-1-yl]butyl]carbamoyl)oxy]naphthalene-1-carboxylic acid (pH and temperature not specified in the publication); 0.0000045 mM for 4-fluoronaphthalen-1-yl [4-[4-(2,3-dichlorophenyl)piperazin-1-yl]butyl]carbamate (pH and temperature not specified in the publication); 0.0000053 mM for naphthalen-1-yl [3-[4-(3-methylphenyl)piperazin-1-yl]propyl]carbamate (pH and temperature not specified in the publication); 0.0000062 mM for 4-hydroxynaphthalen-1-yl [4-[4-(2,3-dichlorophenyl)piperazin-1-yl]butyl]carbamate (pH and temperature not specified in the publication); 0.0000062 mM for naphthalen-1-yl [3-[4-(2,3-dichlorophenyl)piperazin-1-yl]propyl]carbamate (pH and temperature not specified in the publication); 0.0000064 mM for naphthalen-1-yl [3-[4-(3-methoxyphenyl)piperazin-1-yl]propyl]carbamate (pH and temperature not specified in the publication); 0.0000069 mM for 1H-indol-4-yl [4-[4-(2,3-dichlorophenyl)piperazin-1-yl]butyl]carbamate (pH and temperature not specified in the publication); 0.0000069 mM for naphthalen-1-yl (3-[4-[3-(trifluoromethyl)phenyl]piperazin-1-yl]propyl)carbamate (pH and temperature not specified in the publication); 0.0000075 mM for 1H-benzimidazol-4-yl [4-[4-(2,3-dichlorophenyl)piperazin-1-yl]butyl]carbamate (pH and temperature not specified in the publication); 0.0000114 mM for 1-benzothiophen-4-yl [4-[4-(2,3-dichlorophenyl)piperazin-1-yl]butyl]carbamate (pH and temperature not specified in the publication); 0.000013 mM for naphthalen-1-yl [4-[4-(3-methylphenyl)piperazin-1-yl]butyl]carbamate (pH and temperature not specified in the publication); 0.0000215 mM for naphthalen-1-yl (4-[4-[3-(trifluoromethyl)phenyl]piperazin-1-yl]butyl)carbamate (pH and temperature not specified in the publication); 0.0000306 mM for 2,3-dihydro-1,4-benzodioxin-5-yl [4-[4-(2,3-dichlorophenyl)piperazin-1-yl]butyl]carbamate (pH and temperature not specified in the publication); 0.0000486 mM for naphthalen-1-yl [4-[4-(3-methoxyphenyl)piperazin-1-yl]butyl]carbamate (pH and temperature not specified in the publication); 0.000229 mM for 4-methoxynaphthalen-1-yl [4-[4-(2,3-dichlorophenyl)piperazin-1-yl]butyl]carbamate (pH and temperature not specified in the publication); 0.000244 mM for 5,6,7,8-tetrahydronaphthalen-1-yl [4-[4-(2,3-dichlorophenyl)piperazin-1-yl]butyl]carbamate (pH and temperature not specified in the publication)
Names used: FAAH

Dahlhaus, H.; Hanekamp, W.; Lehr, M. (Indolylalkyl)piperidine carbamates as inhibitors of fatty acid amide hydrolase (FAAH) (2017), MedChemComm, 8, 616-620 .
Organisms: Rattus norvegicus
Protein: Faah (P97612)
Inhibitors (-): 3'-carbamoyl[1,1'-biphenyl]-3-yl cyclohexylcarbamate; phenyl 4-[(1H-indol-1-yl)methyl]piperidine-1-carboxylate; phenyl 4-[2-(1H-indol-1-yl)ethyl]piperidine-1-carboxylate; phenyl 4-[2-(4-fluoro-1H-indol-1-yl)ethyl]piperidine-1-carboxylate; phenyl 4-[2-(5-chloro-1H-indol-1-yl)ethyl]piperidine-1-carboxylate; phenyl 4-[2-(5-cyano-1H-indol-1-yl)ethyl]piperidine-1-carboxylate; phenyl 4-[2-(5-fluoro-1H-indol-1-yl)ethyl]piperidine-1-carboxylate; phenyl 4-[2-(5-methoxy-1H-indol-1-yl)ethyl]piperidine-1-carboxylate; phenyl 4-[2-(5-methyl-1H-indol-1-yl)ethyl]piperidine-1-carboxylate; phenyl 4-[2-(6-fluoro-1H-indol-1-yl)ethyl]piperazine-1-carboxylate; phenyl 4-[2-(6-fluoro-1H-indol-1-yl)ethyl]piperidine-1-carboxylate; phenyl 4-[2-(7-fluoro-1H-indol-1-yl)ethyl]piperidine-1-carboxylate; phenyl 4-[2-(9H-carbazol-9-yl)ethyl]piperidine-1-carboxylate; phenyl 4-[3-(1H-indol-1-yl)propyl]piperidine-1-carboxylate; phenyl 4-[4-(1H-indol-1-yl)butyl]piperidine-1-carboxylate; phenyl [4-(1H-indol-1-yl)butyl]carbamate; phenyl [5-(1H-indol-1-yl)pentyl]carbamate; phenyl [6-(1H-indol-1-yl)hexyl]carbamate; phenyl [7-(1H-indol-1-yl)heptyl]carbamate; phenyl [8-(1H-indol-1-yl)octyl]carbamate
IC50: 0.000046 mM for phenyl 4-[2-(6-fluoro-1H-indol-1-yl)ethyl]piperidine-1-carboxylate (37°C, pH 7.4, assay in brain microsomes, substrate N-(2-hydroxyethyl)-4-pyren-1-ylbutanamide); 0.000052 mM for phenyl 4-[2-(7-fluoro-1H-indol-1-yl)ethyl]piperidine-1-carboxylate (37°C, pH 7.4, assay in brain microsomes, substrate N-(2-hydroxyethyl)-4-pyren-1-ylbutanamide); 0.00006 mM for 3'-carbamoyl[1,1'-biphenyl]-3-yl cyclohexylcarbamate (37°C, pH 7.4, assay in brain microsomes, substrate N-(2-hydroxyethyl)-4-pyren-1-ylbutanamide); 0.000093 mM for phenyl [7-(1H-indol-1-yl)heptyl]carbamate (37°C, pH 7.4, assay in brain microsomes, substrate N-(2-hydroxyethyl)-4-pyren-1-ylbutanamide); 0.000094 mM for phenyl [5-(1H-indol-1-yl)pentyl]carbamate (37°C, pH 7.4, assay in brain microsomes, substrate N-(2-hydroxyethyl)-4-pyren-1-ylbutanamide); 0.00011 mM for phenyl 4-[2-(1H-indol-1-yl)ethyl]piperidine-1-carboxylate (37°C, pH 7.4, assay in brain microsomes, substrate N-(2-hydroxyethyl)-4-pyren-1-ylbutanamide); 0.00011 mM for phenyl 4-[2-(4-fluoro-1H-indol-1-yl)ethyl]piperidine-1-carboxylate (37°C, pH 7.4, assay in brain microsomes, substrate N-(2-hydroxyethyl)-4-pyren-1-ylbutanamide); 0.00013 mM for phenyl 4-[2-(5-fluoro-1H-indol-1-yl)ethyl]piperidine-1-carboxylate (37°C, pH 7.4, assay in brain microsomes, substrate N-(2-hydroxyethyl)-4-pyren-1-ylbutanamide); 0.00018 mM for phenyl 4-[4-(1H-indol-1-yl)butyl]piperidine-1-carboxylate (37°C, pH 7.4, assay in brain microsomes, substrate N-(2-hydroxyethyl)-4-pyren-1-ylbutanamide); 0.00024 mM for phenyl [8-(1H-indol-1-yl)octyl]carbamate (37°C, pH 7.4, assay in brain microsomes, substrate N-(2-hydroxyethyl)-4-pyren-1-ylbutanamide); 0.00025 mM for phenyl [6-(1H-indol-1-yl)hexyl]carbamate (37°C, pH 7.4, assay in brain microsomes, substrate N-(2-hydroxyethyl)-4-pyren-1-ylbutanamide); 0.00036 mM for phenyl 4-[2-(5-methoxy-1H-indol-1-yl)ethyl]piperidine-1-carboxylate (37°C, pH 7.4, assay in brain microsomes, substrate N-(2-hydroxyethyl)-4-pyren-1-ylbutanamide); 0.00041 mM for phenyl 4-[2-(5-chloro-1H-indol-1-yl)ethyl]piperidine-1-carboxylate (37°C, pH 7.4, assay in brain microsomes, substrate N-(2-hydroxyethyl)-4-pyren-1-ylbutanamide); 0.00041 mM for phenyl 4-[2-(9H-carbazol-9-yl)ethyl]piperidine-1-carboxylate (37°C, pH 7.4, assay in brain microsomes, substrate N-(2-hydroxyethyl)-4-pyren-1-ylbutanamide); 0.00057 mM for phenyl 4-[3-(1H-indol-1-yl)propyl]piperidine-1-carboxylate (37°C, pH 7.4, assay in brain microsomes, substrate N-(2-hydroxyethyl)-4-pyren-1-ylbutanamide); 0.00074 mM for phenyl 4-[2-(5-methyl-1H-indol-1-yl)ethyl]piperidine-1-carboxylate (37°C, pH 7.4, assay in brain microsomes, substrate N-(2-hydroxyethyl)-4-pyren-1-ylbutanamide); 0.00081 mM for phenyl 4-[2-(6-fluoro-1H-indol-1-yl)ethyl]piperazine-1-carboxylate (37°C, pH 7.4, assay in brain microsomes, substrate N-(2-hydroxyethyl)-4-pyren-1-ylbutanamide); 0.00096 mM for phenyl [4-(1H-indol-1-yl)butyl]carbamate (37°C, pH 7.4, assay in brain microsomes, substrate N-(2-hydroxyethyl)-4-pyren-1-ylbutanamide); 0.00097 mM for phenyl 4-[2-(5-cyano-1H-indol-1-yl)ethyl]piperidine-1-carboxylate (37°C, pH 7.4, assay in brain microsomes, substrate N-(2-hydroxyethyl)-4-pyren-1-ylbutanamide); 0.00987 mM for phenyl 4-[(1H-indol-1-yl)methyl]piperidine-1-carboxylate (37°C, pH 7.4, assay in brain microsomes, substrate N-(2-hydroxyethyl)-4-pyren-1-ylbutanamide)
Source tissue: brain

Arias-Gaguancela, O.; Herrell, E.; Chapman, K.D. Ex vivo lipidomics reveal monoacylglycerols as substrates for a fatty acid amide hydrolase in the legume Medicago truncatula (2024), FEBS Lett., 598, 1839-1854.
Organisms: Medicago truncatula
Substrates and products: palmitoylethanolamide + H2O -> palmitic acid + ethanolamine; sn-1-palmitoyl-rac-glycerol + H2O -> palmitic acid + glycerol; sn-2-palmitoylglycerol + H2O -> palmitic acid + glycerol
Inhibitors (-): ethanolamine (product inhibition); glycerol (product inhibition)
KM: 0.02868 mM for palmitoylethanolamide (at pH 9.0 and 30°C); 0.05416 mM for sn-2-palmitoylglycerol (at pH 9.0 and 30°C); 0.1867 mM for sn-1-palmitoyl-rac-glycerol (at pH 9.0 and 30°C)
kcat: 0.17 s-1 for palmitoylethanolamide (at pH 9.0 and 30°C); 0.7-1 s-1 for sn-2-palmitoylglycerol (at pH 9.0 and 30°C); 1.2 s-1 for sn-1-palmitoyl-rac-glycerol (at pH 9.0 and 30°C)
kcat/KM: 5.79 mM-1 s-1 for palmitoylethanolamide (at pH 9.0 and 30°C); 6.43 mM-1 s-1 for sn-1-palmitoyl-rac-glycerol (at pH 9.0 and 30°C); 13.1 mM-1 s-1 for sn-2-palmitoylglycerol (at pH 9.0 and 30°C)
Subunits: x * 70000, SDS-PAGE
Cloning: expressed in Escherichia coli BL21(DE3) cells
Purification: Ni-NTA agarose resin column chromatography and Superdex 200 gel filtration
Names used: FAAH1